Relations between molecules in a Homo sapiens pathway from PathBank.
The pairs below are inferred automatically from reactions and complexes. Any citations are for those, not for the pair itself.

- Found in complexes with one another: MAP3K7, TAB1, TAB2, TAB3 [PMID 11460167, 12242293, 12620219, 14687659, 14743216, 15733830 and 2 more].
- Found in complexes with one another: CHUK, IKBKB, IKBKG [PMID 9346485, 9751059, 9751060, 10893415, 11057907, 11971985 and 10 more].
- Found in complexes with one another: NFKB1, NFKBIA, RELA [PMID 9135156, 9556555, 9738011, 9751059, 11973130, 12620219 and 6 more].
- Found in complexes with one another: TLR1, TLR2 [PMID 14681455, 17889651, 23430250, 33576548, 34180006].
- Found in complexes with one another: TLR2, TLR6 [PMID 14681455, 33576548, 34180006].
- Found in complexes with one another: IRAK1, MYD88 [PMID 12217523, 12620219].
- Found in complexes with one another: LY96, TLR4 [PMID 12360211, 14609719, 14681455, 19252480, 33576548, 34180006].
- Found in complexes with one another: TIRAP, TOLLIP.
- CD14 interacts with LY96, TLR1, TLR6; TLR2 [PMID 10395652, 18765807]; TLR4 [PMID 12196527].
- CHUK interacts with MAP3K1 [PMID 9689078, 9819420, 16286467]; MAPK14; NFKB1 [PMID 10469655, 11976329, 14743216, 25609649, 35271311]; NFKBIA [PMID 9244310, 9252186, 9346485, 9520446, 9689078, 9721103 and 51 more]; RELA [PMID 8246997, 12842894, 14743216, 15489227, 15494311, 15808510 and 9 more].
- ECSIT interacts with MAP3K1; TRAF6 [PMID 10465784, 29929436, 31281713].
- IKBKB interacts with MAP3K1 [PMID 9819420, 11057907, 16286467]; MAPK14 [PMID 20797629]; NFKB1 [PMID 10469655, 11158290, 11976329, 14743216, 22536447, 25241761 and 2 more]; NFKBIA [PMID 9346485, 9520446, 9689078, 9721103, 9751059, 9891086 and 63 more]; RELA [PMID 10521409, 12842894, 14743216, 15489227, 15494311, 16046471 and 7 more].
- IKBKG interacts with MAP3K1 [PMID 18635759]; MAPK14; NFKB1 [PMID 14743216, 15043934, 25609649, 27609421, 35140242, 35271311]; NFKBIA [PMID 11064457, 11830587, 14743216, 15218148, 15670770, 15749833 and 18 more]; RELA [PMID 14743216, 18519641, 35271311, 36398858].
- IRAK1 interacts with TIRAP [PMID 21903422, 33961781]; TLR1, TLR3, TLR5, TLR6, TLR7, TLR8; TLR2 [PMID 10395652]; TLR9 [PMID 21911421]; TOLLIP [PMID 10854325, 11397809, 15388348, 16024789, 16107720, 17113392 and 5 more]; TRAF6 [PMID 8837778, 9374458, 10383454, 10747026, 10920205, 11259596 and 35 more].
- LY96 interacts with TIRAP, TOLLIP.
- MAP2K4 interacts with MAP3K7 [PMID 12429732, 12556533, 18635759, 19898473]; MAPK8 [PMID 9162092, 9661668, 9808624, 10713157, 11279118, 11707464 and 10 more]; TAB1, TAB2, TAB3.
- MAP3K7 interacts with MAPK14 [PMID 12589052]; TRAF6 [PMID 10094049, 10882101, 10921914, 11259596, 11518704, 11809792 and 32 more].
- MAPK14 interacts with TAB1 [PMID 11847341, 12429732, 12829618, 17126905, 21900206, 25241761 and 2 more]; TAB2 [PMID 26391660]; TAB3.
- MYD88 interacts with TIRAP [PMID 11544529, 17258210, 17583698, 18221795, 20048342, 21334391 and 3 more]; TLR1, TLR6, TOLLIP; TLR2 [PMID 15107846, 16293622, 16482509, 17126326, 29990310]; TLR3 [PMID 12646618]; TLR5 [PMID 15107846, 16482509, 17583698]; TLR7 [PMID 16482509, 21988832]; TLR8 [PMID 16482509]; TLR9 [PMID 15107846, 21911421]; TRAF6 [PMID 16517750, 19898473, 20676093, 22011580, 23381138, 23831471 and 3 more].
- TAB1 interacts with TRAF6 [PMID 10094049, 10882101, 11518704, 11847341, 12242293, 19112497 and 3 more].
- TAB2 interacts with TRAF6 [PMID 10882101, 11259596, 11518704, 12242293, 12496252, 12609980 and 14 more].
- TAB3 interacts with TRAF6 [PMID 12496252, 14633987, 15327770, 27009840, 27497262, 36098982].
- TIRAP interacts with TLR4 [PMID 11526399, 11544529, 17258210, 18221795, 20048342, 21829704 and 1 more].
- TLR4 interacts with TOLLIP [PMID 11751856].

Genes (31): CD14, CHUK, ECSIT, IKBKB, IKBKG, IRAK1, LY96, MAP2K4, MAP3K1, MAP3K7, MAPK14, MAPK8, MYD88, NFKB1, NFKBIA, RELA, TAB1, TAB2, TAB3, TIRAP, TLR1, TLR2, TLR3, TLR4, TLR5, TLR6, TLR7, TLR8, TLR9, TOLLIP, TRAF6

Pathway: Toll-Like Receptor Pathway 2